MNXR106257: Mitochondrial Carrier (MC)

Reaction: oxalate (MNXM291) [side 1] + isocitrate(3-) (MNXM89661) [side 2] = oxalate (MNXM291) [side 2] + isocitrate(3-) (MNXM89661) [side 1]
Mass and charge balanced. Transport between compartments.
EC numbers: 2.A.29.7.2

The same reaction in each source database:
- BiGG r2376 (Mitochondrial Carrier (MC)): Isocitrate [cytosol] + Oxalate [mitochondrion] = Oxalate [cytosol] + Isocitrate [mitochondrion]
- VMH r2376: Isocitrate [mitochondrion] + oxalate(2-) [cytosol] => Isocitrate [cytosol] + oxalate(2-) [mitochondrion]
